Copanlisib
KEGG drug group DG01926

Class
  Antineoplastic
  DG03139  PI3K inhibitor
  Metabolizing enzyme substrate
  DG01891  CYP1A1 substrate
  DG01633  CYP3A/CYP3A4 substrate

Members
  D10867  Copanlisib (USAN/INN)
  D10797  Copanlisib hydrochloride (USAN)
  D10798  Copanlisib hydrochloride hydrate (JAN)  <US>

Comment
  ATC code: L01EM02
